Fatty acid beta-oxidation in Salmonella typhimurium (strain LT2 / SGSC1412 / ATCC 700720)

Class: Lipid metabolism

Member: 3-ketoacyl-CoA thiolase, gene fadA (STM3982), UniProt P0A2H7, EC 2.3.1.16
  an acyl-CoA + acetyl-CoA = a 3-oxoacyl-CoA + CoA [RHEA:21564]
  Location: Cytoplasm
  Evidence for the pathway: by sequence model
Member: Fatty acid oxidation complex subunit alpha, gene fadB (STM3983), UniProt Q9L6L5, EC 4.2.1.17, 5.1.2.3, 5.3.3.8, 1.1.1.35
  a (3S)-3-hydroxyacyl-CoA + NAD(+) = a 3-oxoacyl-CoA + NADH + H(+) [RHEA:22432]
  a (3S)-3-hydroxyacyl-CoA = a (2E)-enoyl-CoA + H2O [RHEA:16105]
  a 4-saturated-(3S)-3-hydroxyacyl-CoA = a (3E)-enoyl-CoA + H2O [RHEA:20724]
  (3S)-3-hydroxybutanoyl-CoA = (3R)-3-hydroxybutanoyl-CoA [RHEA:21760]
  a (3Z)-enoyl-CoA = a 4-saturated (2E)-enoyl-CoA [RHEA:45900]
  a (3E)-enoyl-CoA = a 4-saturated (2E)-enoyl-CoA [RHEA:45228]
  Function: Involved in the aerobic and anaerobic degradation of long-chain fatty acids via beta-oxidation cycle. Catalyzes the formation of 3-oxoacyl-CoA from enoyl-CoA via L-3-hydroxyacyl-CoA. It can also use D-3-hydroxyacyl-CoA and cis-3-enoyl-CoA as substrate.
  Evidence for the pathway: by sequence model
Member: Long-chain-fatty-acid--CoA ligase, gene fadD (STM1818), UniProt P63521, EC 6.2.1.3
  a long-chain fatty acid + ATP + CoA = a long-chain fatty acyl-CoA + AMP + diphosphate [RHEA:15421]
  Cofactors: Mg(2+)
  Location: Membrane; Peripheral membrane protein
  Function: Catalyzes the esterification, concomitant with transport, of exogenous long-chain fatty acids into metabolically active CoA thioesters for subsequent degradation or incorporation into phospholipids.
  Evidence for the pathway: by similarity
Member: Acyl-coenzyme A dehydrogenase, gene fadE (STM0309), UniProt Q8ZRJ7, EC 1.3.8.7, 1.3.8.8
  a medium-chain 2,3-saturated fatty acyl-CoA + oxidized [electron-transfer flavoprotein] + H(+) = a medium-chain (2E)-enoyl-CoA + reduced [electron-transfer flavoprotein] [RHEA:14477] PMID:10206693
  a long-chain 2,3-saturated fatty acyl-CoA + oxidized [electron-transfer flavoprotein] + H(+) = a long-chain (2E)-enoyl-CoA + reduced [electron-transfer flavoprotein] [RHEA:17721] PMID:10206693
  Cofactors: FAD
  Evidence for the pathway: experimental (PMID:10206693)
Member: 3-ketoacyl-CoA thiolase, gene fadI (STM2389), UniProt Q8ZNA6, EC 2.3.1.16
  an acyl-CoA + acetyl-CoA = a 3-oxoacyl-CoA + CoA [RHEA:21564]
  Location: Cytoplasm
  Function: Catalyzes the final step of fatty acid oxidation in which acetyl-CoA is released and the CoA ester of a fatty acid two carbons shorter is formed.
  Evidence for the pathway: by sequence model
Member: Fatty acid oxidation complex subunit alpha, gene fadJ (STM2388), UniProt Q8ZNA7, EC 4.2.1.17, 5.1.2.3, 1.1.1.35
  a (3S)-3-hydroxyacyl-CoA = a (2E)-enoyl-CoA + H2O [RHEA:16105]
  a 4-saturated-(3S)-3-hydroxyacyl-CoA = a (3E)-enoyl-CoA + H2O [RHEA:20724]
  a (3S)-3-hydroxyacyl-CoA + NAD(+) = a 3-oxoacyl-CoA + NADH + H(+) [RHEA:22432]
  (3S)-3-hydroxybutanoyl-CoA = (3R)-3-hydroxybutanoyl-CoA [RHEA:21760]
  Location: Cytoplasm
  Function: Catalyzes the formation of a hydroxyacyl-CoA by addition of water on enoyl-CoA. Also exhibits 3-hydroxyacyl-CoA epimerase and 3-hydroxyacyl-CoA dehydrogenase activities.
  Evidence for the pathway: by sequence model
